Pathway figure: Proposed model of ICAM-1-mediated changes in Ps in microvasculature
Paper: Leukocyte-endothelial cell interactions are linked to vascular permeability via ICAM-1-mediated signaling. Ronen Sumagin, et al. Am J Physiol Heart Circ Physiol. 2008 Sep;295(3):H969-H977. PMC2544502, F7
Candidate Homo sapiens genes, from OCR of the figure and alias matching: TNF, ICAM1, APP, SUCLA2, ITGB2, TNFRSF1A, PRRT2, PRKCA, PRKCB, PRKCD, PRKCE, PRKCG, PRKCH, PRKCI, PRKCQ, PRKCZ, PRKD3, SRC, FGR, FYN, YES1

Caption: Proposed model of ICAM-1-mediated changes in Ps in microvasculature. Under control conditions, there is a constitutive permeability pathway mediated via basally expressed ICAM-1 (independently of interactions with leukocytes; left) in a PKC-dependent manner. Following TNF-α treatment, the expression of ICAM-1 and consequent interactions with β2-integrins increase, resulting in ICAM-1 clustering and, hence, increasing Ps via a switch to a different, Src-dependent pathway. PMN, neutrophil; TNFR, TNF receptors; PM, plasma membrane.
